A compound

[Properties]
Formula: C5H11NO2S
Exact mass: 149.0511
Mol weight: 149.21

[Reactions]
L-Methionine <=> this compound (R00655, EC 5.1.1.2)
this compound + Pyruvate <=> 4-Methylthio-2-oxobutanoic acid + L-Alanine (R03001, EC 2.6.1.41)

[Pathways]
D-Amino acid metabolism (map00470)
Metabolic pathways (map01100)
ABC transporters (map02010)

[Classification]
Compounds with biological roles > Peptides > Amino acids > Other amino acids

The compound described above: D-Methionine
KEGG compound C00855
Also called: D-2-Amino-4-(methylthio)butyric acid

[Cross-references]
CAS: 348-67-4
PubChem: 4112
ChEBI: 16867
PDB-CCD: MED[PDBj]
J-GLOBAL: J9.192H
